MNXR110508: R06753

Reaction: beta-Hydroxy-L-tyrosyl-[pcp] = beta-Keto-L-tyrosyl-[pcp]
Not balanced or not checked.
Compounds:
- beta-Hydroxy-L-tyrosyl-[pcp] (MNXM5641; chebi:32324), C9H10NO3S*, charge 0, SMILES [*]SC(=O)[C@@H](N)C(O)C1=CC=C(O)C=C1
- beta-Keto-L-tyrosyl-[pcp] (MNXM5642; chebi:32326), C9H8NO3S*, charge 0, SMILES [*]SC(=O)[C@@H](N)C(=O)C1=CC=C(O)C=C1

The same reaction in each source database:
- KEGG R06753: beta-Hydroxy-L-tyrosyl-[pcp] <=> beta-Keto-L-tyrosyl-[pcp]
- ModelSEED rxn07156 (R06753): beta-Hydroxy-L-tyrosyl-[pcp] = 3 H+ + beta-Keto-L-tyrosyl-[pcp]
